PSEN1 (Homo sapiens): relations recorded in Comparative Toxicogenomics Database
Gene-to-gene relations here were derived automatically, often by joining two papers through a shared chemical. They need not mean that one gene acts on the other.

PSEN1 catalyses a step that follows the step catalysed by ATOX1 [PMID 21239495, 32278528]; ATP7A [PMID 11350187, 14985339, 15467011, 15923132, 21239495, 21336677 and 5 more]; ATP7B [PMID 16549536, 21239495, 24368744, 24522273, 32278528]; CLDN3 [PMID 21239495, 23053666]; CLDN4 [PMID 21239495, 23053666]; MTHFR [PMID 21239495, 24583748]; SCO1 [PMID 21239495, 21563821]; SCO2 [PMID 21239495, 21563821, 23345593]; SELENBP1 [PMID 21239495, 23720494]; SLC31A1 [PMID 21239495, 25594011, 32278528]; SLC31A2 [PMID 21239495, 24522273]; SMIM1 [PMID 21239495, 23720494].
PSEN1 catalyses a step that precedes the step catalysed by IL1A [PMID 2458983, 21239495].
PSEN1 changes the state of A1BG [PMID 21239495, 23896426]; A2M [PMID 21239495, 23896426]; ADRB2 [PMID 11752207, 16567806, 21239495]; AGT [PMID 21239495, 23896426]; AHR [PMID 18180859, 29724254, 32376357, 33971107]; AHSG [PMID 21239495, 23896426]; ALB [PMID 17034863, 21239495, 23896426]; ALDOA [PMID 14534351, 21239495]; ALG2 [PMID 18997320, 21239495]; AMBP [PMID 21239495, 23896426]; APCS [PMID 21239495, 23896426]; APLP1 [PMID 21239495, 24855651]; APLP2 [PMID 21239495, 24855651]; APOA1 [PMID 21239495, 23896426]; APOA2 [PMID 21239495, 23896426]; APOA4 [PMID 21239495, 23896426]; APOB [PMID 21239495, 23896426]; APOE [PMID 21239495, 23896426]; APOL1 [PMID 21239495, 23896426]; APP [PMID 12011466, 12805356, 15699049, 16266835, 16325427, 16404590 and 7 more]; AR [PMID 12970580, 24555532, 33971107]; AREG [PMID 22820758, 23159501, 23548138, 33971107]; ARNT [PMID 11739637, 21239495]; ASPA [PMID 17027983, 17194761, 21239495]; ATF6 [PMID 19675143, 20554909, 33971107].
PSEN1 changes the state of ATXN3 [PMID 17300980, 21239495]; BAK1 [PMID 28189646, 33971107]; BCL2L1 [PMID 28189646, 33971107]; BDKRB1 [PMID 11880373, 21239495]; BID [PMID 12576300, 16606632, 17265450, 21239495, 33971107]; C1QB [PMID 21239495, 23896426]; C1QC [PMID 21239495, 23896426]; C1R [PMID 21239495, 23896426]; C1S [PMID 21239495, 23896426]; C3 [PMID 21239495, 23896426]; C4B [PMID 21239495, 23896426]; C4BPA [PMID 21239495, 23896426]; C4BPB [PMID 21239495, 23896426]; C5 [PMID 21239495, 23896426]; C6 [PMID 21239495, 23896426]; C8A [PMID 21239495, 23896426]; C8B [PMID 21239495, 23896426]; C8G [PMID 21239495, 23896426]; CASP1 [PMID 28814068, 30878009, 31313453, 31836503, 33159583, 33971107 and 2 more]; CASP3 [PMID 16472982, 16799065, 16946128, 19887557, 20554909, 21239495 and 15 more]; CASP9 [PMID 19675143, 21239495, 26867688, 29115570, 32985769, 33971107 and 1 more]; CCL2 [PMID 10359894, 10919993, 17618502, 20026096, 20801209, 21652769 and 4 more]; CCL5 [PMID 10359894, 10919993, 32487172, 33971107]; CCS [PMID 15736924, 21239495]; CDH1 [PMID 2007622, 8058792, 8608588, 11076937, 11112695, 11928810 and 21 more].
PSEN1 changes the state of CDKN2A [PMID 31551408, 33971107]; CFB [PMID 21239495, 23896426]; CFH [PMID 21239495, 23896426]; CFI [PMID 21239495, 23896426]; CLU [PMID 21239495, 23896426]; CP [PMID 21239495, 23896426]; CPN1 [PMID 21239495, 23896426]; CPN2 [PMID 21239495, 23896426]; CRP [PMID 19675143, 33971107]; CSF2 [PMID 10051702, 10645887, 11694458, 17618502, 19460412, 20801209 and 6 more]; CSF3 [PMID 20026096, 33971107]; CSNK2A1 [PMID 21239495, 22317921]; CTNNB1 [PMID 11266469, 16844947, 21239495]; CXCL1 [PMID 23638009, 25219656, 27377055, 28555929, 31822346, 33971107]; CXCL8 [PMID 10051702, 10359894, 10919993, 15744755, 16606632, 17450221 and 33 more]; CYP1A1 [PMID 18180859, 29724254, 32376357, 33971107]; DCD [PMID 21239495, 23896426]; DNMT1 [PMID 31551408, 33971107]; DNMT3B [PMID 31551408, 33971107]; DSP [PMID 21239495, 23896426]; EEF1A1 [PMID 14534351, 21239495]; ENO1 [PMID 14534351, 21239495]; EP300 [PMID 17395887, 33971107]; EREG [PMID 29703138, 33971107]; ESR1 [PMID 14640689, 15253042, 21239495, 33971107].
PSEN1 changes the state of EZH2 [PMID 31551408, 33971107]; F12 [PMID 21239495, 23896426]; F13B [PMID 21239495, 23896426]; F2 [PMID 21239495, 23896426]; FCN3 [PMID 21239495, 23896426]; FGA [PMID 21239495, 23896426]; FGF2 [PMID 31026735, 33971107]; FN1 [PMID 21239495, 23896426]; GAPDH [PMID 14534351, 21239495]; GCLC [PMID 21239495]; GH1 [PMID 12915731, 21239495]; GLRA1 [PMID 16842826, 21239495]; GSN [PMID 21239495, 23896426]; HBA1 [PMID 21239495, 23896426]; HBA2 [PMID 21239495, 23896426]; HBB [PMID 21239495, 23896426]; HBEGF [PMID 12972402, 21239495]; HDAC1 [PMID 16439135, 21239495]; HDAC4 [PMID 16439135, 21239495]; HDAC8 [PMID 16681389, 21239495]; HIF1A [PMID 11739637, 21239495]; HMOX1 [PMID 17244614, 21239495]; HP [PMID 21239495, 23896426]; HPR [PMID 21239495, 23896426]; HPX [PMID 21239495, 23896426].
PSEN1 changes the state of HRG [PMID 21239495, 23896426]; HRNR [PMID 21239495, 23896426]; HSF1 [PMID 16460681, 17244614, 21239495]; HSPA1A [PMID 16460681, 17244614, 19675143, 21239495, 33971107]; ICAM1 [PMID 16606632, 21239495]; IFNG [PMID 17150331, 19159656, 21239495, 28253935, 29202419, 32620109 and 1 more]; IGF1 [PMID 9648927, 21239495]; IGF1R [PMID 9648927, 21239495]; IGF2 [PMID 9648927, 21239495]; IGFALS [PMID 21239495, 23896426]; IGH [PMID 21239495, 23896426]; IGHA1 [PMID 21239495, 23896426]; IGHG1 [PMID 21239495, 23896426]; IGHG4 [PMID 21239495, 23896426]; IGHM [PMID 21239495, 23896426]; IGK [PMID 21239495, 23896426]; IGKV1-17 [PMID 21239495, 23896426]; IGKV3-20 [PMID 21239495, 23896426]; IGKV3D-15 [PMID 21239495, 23896426]; IGL [PMID 21239495, 23896426]; IGLV3-21 [PMID 21239495, 23896426]; IKBKB [PMID 17029595, 21239495]; IL10 [PMID 17150331, 17618502, 21239495, 23638009, 26588473, 32620109 and 1 more]; IL13 [PMID 32725971, 33971107, 36549504]; IL17A [PMID 31086988, 33971107, 35670047].
PSEN1 changes the state of IL18 [PMID 17630318, 33971107]; IL1A [PMID 21818627, 23962744, 28341207, 29103985, 33971107]; IL1B [PMID 2107032, 8980878, 9368606, 15744755, 17618502, 18406506 and 21 more]; IL24 [PMID 29703138, 33971107]; IL3 [PMID 1530641, 21239495]; IL4 [PMID 19159656, 23618096, 33971107]; IL5 [PMID 26588473, 32725971, 33971107]; IL6 [PMID 11216681, 15744755, 16606632, 17301066, 17450221, 17618502 and 42 more]; IL6ST [PMID 16606632, 21239495]; IL7 [PMID 20026096, 33971107]; INS [PMID 16362452, 16969698, 21239495]; ITIH1 [PMID 21239495, 23896426]; ITIH2 [PMID 21239495, 23896426]; ITIH3 [PMID 21239495, 23896426]; ITIH4 [PMID 21239495, 23896426]; JCHAIN [PMID 21239495, 23896426]; JUP [PMID 21239495, 23896426]; KDM2A [PMID 31551408, 33971107]; KLK3 [PMID 17253189, 21239495]; KLKB1 [PMID 21239495, 23896426]; KNG1 [PMID 21239495, 23896426]; KRT1 [PMID 21239495, 23896426]; KRT10 [PMID 21239495, 23896426]; KRT14 [PMID 21239495, 23896426]; KRT16 [PMID 21239495, 23896426].
PSEN1 changes the state of KRT2 [PMID 21239495, 23896426]; KRT5 [PMID 21239495, 23896426]; KRT6A [PMID 21239495, 23896426]; KRT9 [PMID 21239495, 23896426]; LATS1 [PMID 21239495, 35027733]; LATS2 [PMID 21239495, 35027733]; LBP [PMID 21239495, 23896426]; LYZ [PMID 31301536, 33971107]; MDM2 [PMID 16965791, 21239495]; MDM4 [PMID 16965791, 21239495]; MGMT [PMID 12549918, 12974631, 21239495]; MID1 [PMID 16529770, 21239495]; MMP1 [PMID 19337515, 29731195, 33971107]; MMP2 [PMID 26179980, 29559844, 33971107]; MMP3 [PMID 12972402, 21239495]; MMP9 [PMID 16606632, 17137715, 21239495, 29716632, 33971107, 35247514]; MT1A [PMID 10548558, 20329713, 21239495, 22242602]; MT2A [PMID 1459136, 11087412, 15698955, 16460681, 17224279, 21239495 and 1 more]; MT3 [PMID 11087412, 11994011, 12081484, 12220637, 12405537, 12911326 and 8 more]; MTF1 [PMID 1459136, 16460681, 21239495, 21883094]; MUC5AC [PMID 29787794, 33971107]; NFKB1 [PMID 16890772, 33971107]; NFKBIA [PMID 17029595, 21239495]; NME1 [PMID 14534351, 21239495]; NOTCH1 [PMID 9620803, 10206645, 10879540, 10882062, 11408475, 12209127 and 9 more].
PSEN1 changes the state of ORM2 [PMID 21239495, 23896426]; P4HB [PMID 14534351, 21239495]; PARP1 [PMID 15966574, 16472982, 16799065, 21239495, 23377617, 24275069 and 8 more]; PDGFB [PMID 28189646, 33971107]; PDIA3 [PMID 14534351, 21239495]; PGLYRP2 [PMID 14506276, 21239495, 23896426]; PLG [PMID 21239495, 23896426]; PON1 [PMID 21239495, 23896426]; PRDX1 [PMID 14534351, 21239495]; PRLR [PMID 12915731, 21239495]; PSPH [PMID 14534351, 21239495]; PTGS2 [PMID 17395887, 33971107]; PTK2 [PMID 12107073, 15966574, 16946128, 17680010, 19573573, 21239495 and 9 more]; PZP [PMID 21239495, 23896426]; RELA [PMID 16890772, 21665565, 33971107]; S100A2 [PMID 17050004, 17239974, 21239495]; S100A7 [PMID 21239495, 23896426]; S100A8 [PMID 17050004, 21239495]; S100A9 [PMID 17050004, 21239495]; SELENOP [PMID 21239495, 23896426]; SEMG1 [PMID 16582407, 21239495]; SEMG2 [PMID 17253189, 21239495]; SERPINA1 [PMID 21239495, 23896426]; SERPINA3 [PMID 21239495, 23896426]; SERPINA4 [PMID 21239495, 23896426].
PSEN1 changes the state of SERPINA5 [PMID 17253189, 21239495]; SERPINA6 [PMID 21239495, 23896426]; SERPIND1 [PMID 21239495, 23896426]; SHBG [PMID 21239495, 23896426]; SIVA1 [PMID 16683188, 21239495]; SLC15A1 [PMID 21239495, 21712612]; SLC39A7 [PMID 21239495, 22317921]; SLC5A1 [PMID 20073493, 21239495]; SOD1 [PMID 16583143, 17888947, 19325915, 21239495, 26694608]; SP1 [PMID 20073493, 21239495]; TET1 [PMID 31551408, 33971107]; TF [PMID 17034863, 21239495, 23896426]; TGFA [PMID 22820758, 24555532, 33971107]; TGFB1 [PMID 11216681, 15744755, 33971107]; TIMP1 [PMID 29716632, 31743964, 33971107]; TNF [PMID 2107032, 8886760, 8980878, 10919993, 15613243, 15744755 and 30 more]; TNFAIP3 [PMID 21035309, 21239495]; TP53 [PMID 16768444, 16909841, 17327663, 21239495]; TP73 [PMID 17170001, 21239495]; TPI1 [PMID 14534351, 21239495]; TRAF1 [PMID 21035309, 21239495]; TSLP [PMID 18049884, 31743964, 33971107]; TTR [PMID 17630783, 21239495, 23896426]; TUFM [PMID 14534351, 21239495]; VEGFA [PMID 16606632, 17630318, 21239495, 29703138, 31026735, 33971107].
PSEN1 changes the state of VTN [PMID 21239495, 23896426]; XPA [PMID 10783332, 15265038, 17512921, 21239495, 28552776].
PSEN1 controls expression of ATG4A [PMID 33096116]; BAX; BCL2; BECN1 [PMID 33096116]; CFLAR [PMID 33096116]; CTSD [PMID 33096116]; DEPTOR [PMID 33096116]; DLG4; GABRA1; GRIA2; PRKACB [PMID 33096116]; RAB7B [PMID 33096116]; RBPJ [PMID 22302987]; SNAP25.
PSEN1 has its expression controlled by APP [PMID 22115781]; ATF4 [PMID 22115781]; IFNG [PMID 28242320].
PSEN1 is affected by CGP 52608 [PMID 28238834]; DDT [PMID 35946953]; Delta(9)-tetrahydrocannabinol [PMID 27567873]; FR900359 [PMID 37730182]; Goe 6976 [PMID 19476501]; Resveratrol [PMID 23557933]; all-trans-retinoic acid [PMID 19476501, 33167477]; aminoguanidine [PMID 28242320]; amiodarone [PMID 19774075]; atrazine [PMID 22378314]; benzo[a]pyrene [PMID 27901495]; benzo[a]pyrene diol epoxide I [PMID 19150397]; bisphenol A [PMID 31601247]; bortezomib [PMID 20977926]; cannabidiol [PMID 27567873, 28025562]; copper(II) sulfate [PMID 19549813]; cycloheximide [PMID 22302987]; deguelin [PMID 33512557]; diethyldithiocarbamic acid [PMID 28242320]; disodium selenite [PMID 18175754]; enzalutamide [PMID 30940724]; fenofibrate [PMID 17962197]; lead(0) [PMID 19921347]; lipopolysaccharide [PMID 28242320]; methotrexate [PMID 21678067].
PSEN1 is affected by methyl methanesulfonate [PMID 23649840]; nickel atom [PMID 23195993]; oxaliplatin [PMID 19147571]; paracetamol [PMID 25704631]; paraquat [PMID 27793699]; phorbol 12,13-dibutanoate [PMID 19476501]; sarin [PMID 19522546]; sulindac sulfide [PMID 17573346, 17962197]; trichostatin A [PMID 24935251]; tunicamycin [PMID 22115781]; urethane [PMID 28818685]; valproic acid [PMID 23179753].
PSEN1 is in a complex with RORA.